microRNA 151
KEGG ortholog K17115
Symbol: MIR151

## Functional classification
KEGG Orthology (KO) > Brite Hierarchies > Protein families: signaling and cellular processes > Exosome
KEGG Orthology (KO) > Brite Hierarchies > RNA family > Non-coding RNAs
Exosome > Exosomal RNA > Exosomal RNA of haemopoietic cells
Exosome > Exosomal RNA > Exosomal RNA of renal carcinoma cells
Non-coding RNAs > Small non-coding RNA > Micro RNA

## Genes in model organisms
Homo sapiens (human): MIR151A
Mus musculus (house mouse): Mir151
Rattus norvegicus (rat): Mir151

## References
Kawahara Y et al. RNA editing of the microRNA-151 precursor blocks cleavage by the Dicer-TRBP complex. EMBO Rep 8:763-9 (2007) doi:10.1038/sj.embor.7401011
